# vorinostat
Type: synthetic organic, approved drug

Targets:
- histone deacetylase 1 [HDAC1] (inhibitor, inhibition; pKi 8.9; human; PMID 20139990)
- histone deacetylase 10 [HDAC10] (inhibitor, inhibition; pKi 7.3; human; PMID 20451378)
- histone deacetylase 11 [HDAC11] (inhibitor, inhibition; pKi 7.4; human; PMID 20451378)
- histone deacetylase 2 [HDAC2] (inhibitor, inhibition; pKi 8.8; human; PMID 20139990)
- histone deacetylase 3 [HDAC3] (inhibitor, inhibition; pKi 8.3; human; PMID 20139990)
- histone deacetylase 5 [HDAC5] (inhibitor, inhibition; pKi 5.4; human; PMID 20139990)
- histone deacetylase 6 [HDAC6] (inhibitor, inhibition; pKi 8.8; human; PMID 20139990)
- histone deacetylase 8 [HDAC8] (inhibitor, inhibition; pKi 6.3-6.7; human; PMID 20451378, 20139990)
- histone deacetylase 9 [HDAC9] (inhibitor, inhibition; pKi 7.2; human; PMID 20451378)